Organism: Macaca fascicularis (Crab-eating macaque) (Cynomolgus monkey)

Member: Steroid 17-alpha-hydroxylase/17,20 lyase, gene CYP17A1, UniProt Q2XVA1, EC 1.14.14.19, 1.14.14.32
  a C21-steroid + reduced [NADPH--hemoprotein reductase] + O2 => a 17alpha-hydroxy-C21-steroid + oxidized [NADPH--hemoprotein reductase] + H2O + H(+) [RHEA:65760]
  progesterone + reduced [NADPH--hemoprotein reductase] + O2 => 17alpha-hydroxyprogesterone + oxidized [NADPH--hemoprotein reductase] + H2O + H(+) [RHEA:46308]
  pregnenolone + reduced [NADPH--hemoprotein reductase] + O2 => 17alpha-hydroxypregnenolone + oxidized [NADPH--hemoprotein reductase] + H2O + H(+) [RHEA:50236]
  17alpha-hydroxyprogesterone + reduced [NADPH--hemoprotein reductase] + O2 => androst-4-ene-3,17-dione + acetate + oxidized [NADPH--hemoprotein reductase] + H2O + 2 H(+) [RHEA:14753]
  17alpha-hydroxyprogesterone + reduced [NADPH--hemoprotein reductase] + O2 => 16alpha,17alpha-dihydroxyprogesterone + oxidized [NADPH--hemoprotein reductase] + H2O + H(+) [RHEA:53216]
  16alpha,17alpha-dihydroxyprogesterone + reduced [NADPH--hemoprotein reductase] + O2 => 6beta,16alpha,17alpha-trihydroxyprogesterone + oxidized [NADPH--hemoprotein reductase] + H2O + H(+) [RHEA:53220]
  17alpha-hydroxypregnenolone + reduced [NADPH--hemoprotein reductase] + O2 => 3beta-hydroxyandrost-5-en-17-one + acetate + oxidized [NADPH--hemoprotein reductase] + H2O + 2 H(+) [RHEA:50244]
  16alpha,17alpha-dihydroxypregnenolone + reduced [NADPH--hemoprotein reductase] + O2 => 3beta,16alpha-dihydroxy-androst-5-en-17-one + acetate + oxidized [NADPH--hemoprotein reductase] + H2O + 2 H(+) [RHEA:53224]
  3beta-hydroxyandrost-5-en-17-one + reduced [NADPH--hemoprotein reductase] + O2 => 3beta,16alpha-dihydroxy-androst-5-en-17-one + oxidized [NADPH--hemoprotein reductase] + H2O + H(+) [RHEA:47220]
  androst-4-ene-3,17-dione + reduced [NADPH--hemoprotein reductase] + O2 => 16alpha-hydroxyandrost-4-ene-3,17-dione + oxidized [NADPH--hemoprotein reductase] + H2O + H(+) [RHEA:53228]
  Cofactors: heme
  Regulation: Regulated predominantly by intracellular cAMP levels. The 17,20-lyase activity is stimulated by cytochrome b5, which acts as an allosteric effector increasing the Vmax of the lyase activity.
  Location: Endoplasmic reticulum membrane. Microsome membrane
  Function: A cytochrome P450 monooxygenase involved in corticoid and androgen biosynthesis. Catalyzes 17-alpha hydroxylation of C21 steroids, which is common for both pathways. A second oxidative step, required only for androgen synthesis, involves an acyl-carbon cleavage. The 17-alpha hydroxy intermediates, as part of adrenal glucocorticoids biosynthesis pathway, are precursors of cortisol. Hydroxylates steroid hormones, pregnenolone and progesterone to form 17-alpha hydroxy metabolites, followed by the cleavage of the C17-C20 bond to form C19 steroids, dehydroepiandrosterone (DHEA) and androstenedione. Has 16-alpha hydroxylase activity. Catalyzes 16-alpha hydroxylation of 17-alpha hydroxy pregnenolone, followed by the cleavage of the C17-C20 bond to form 16-alpha-hydroxy DHEA. Also 16-alpha hydroxylates androgens, relevant for estriol synthesis. Mechanistically, uses molecular oxygen inserting one oxygen atom into a substrate, and reducing the second into a water molecule, with two electrons provided by NADPH via cytochrome P450 reductase (CPR; NADPH-ferrihemoprotein reductase).
  Evidence for the pathway: by similarity
Member: Cytochrome P450 1A1, gene CYP1A1, UniProt P33616, EC 1.14.14.1, 4.2.1.152
  an alcohol + oxidized [NADPH--hemoprotein reductase] + H2O + H(+) => an organic molecule + reduced [NADPH--hemoprotein reductase] + O2 [RHEA:17149]
  estrone + reduced [NADPH--hemoprotein reductase] + O2 => 2-hydroxyestrone + oxidized [NADPH--hemoprotein reductase] + H2O + H(+) [RHEA:47208]
  estrone + reduced [NADPH--hemoprotein reductase] + O2 => 4-hydroxyestrone + oxidized [NADPH--hemoprotein reductase] + H2O + H(+) [RHEA:47292]
  estrone + reduced [NADPH--hemoprotein reductase] + O2 => 6alpha-hydroxyestrone + oxidized [NADPH--hemoprotein reductase] + H2O + H(+) [RHEA:47308]
  estrone + reduced [NADPH--hemoprotein reductase] + O2 => 15alpha-hydroxyestrone + oxidized [NADPH--hemoprotein reductase] + H2O + H(+) [RHEA:47312]
  estrone + reduced [NADPH--hemoprotein reductase] + O2 => 16alpha-hydroxyestrone + oxidized [NADPH--hemoprotein reductase] + H2O + H(+) [RHEA:47204]
  17beta-estradiol + reduced [NADPH--hemoprotein reductase] + O2 => 2-hydroxy-17beta-estradiol + oxidized [NADPH--hemoprotein reductase] + H2O + H(+) [RHEA:47212]
  17beta-estradiol + reduced [NADPH--hemoprotein reductase] + O2 => 4-hydroxy-17beta-estradiol + oxidized [NADPH--hemoprotein reductase] + H2O + H(+) [RHEA:47280]
  17beta-estradiol + reduced [NADPH--hemoprotein reductase] + O2 => 6alpha-hydroxy-17beta-estradiol + oxidized [NADPH--hemoprotein reductase] + H2O + H(+) [RHEA:47284]
  17beta-estradiol + reduced [NADPH--hemoprotein reductase] + O2 => 7alpha-hydroxy-17beta-estradiol + oxidized [NADPH--hemoprotein reductase] + H2O + H(+) [RHEA:47288]
  17beta-estradiol + reduced [NADPH--hemoprotein reductase] + O2 => 15alpha-hydroxy-17beta-estradiol + oxidized [NADPH--hemoprotein reductase] + H2O + H(+) [RHEA:47276]
  (5Z,8Z,11Z)-eicosatrienoate + reduced [NADPH--hemoprotein reductase] + O2 => 19-hydroxy-(5Z,8Z,11Z)-eicosatrienoate + oxidized [NADPH--hemoprotein reductase] + H2O + H(+) [RHEA:50076]
  (5Z,8Z,11Z,14Z)-eicosatetraenoate + reduced [NADPH--hemoprotein reductase] + O2 => 16-hydroxy-(5Z,8Z,11Z,14Z)-eicosatetraenoate + oxidized [NADPH--hemoprotein reductase] + H2O + H(+) [RHEA:49972]
  (5Z,8Z,11Z,14Z)-eicosatetraenoate + reduced [NADPH--hemoprotein reductase] + O2 => 17-hydroxy-(5Z,8Z,11Z,14Z)-eicosatetraenoate + oxidized [NADPH--hemoprotein reductase] + H2O + H(+) [RHEA:49968]
  (5Z,8Z,11Z,14Z)-eicosatetraenoate + reduced [NADPH--hemoprotein reductase] + O2 => 18-hydroxy-(5Z,8Z,11Z,14Z)-eicosatetraenoate + oxidized [NADPH--hemoprotein reductase] + H2O + H(+) [RHEA:39811]
  (5Z,8Z,11Z,14Z)-eicosatetraenoate + reduced [NADPH--hemoprotein reductase] + O2 => 19-hydroxy-(5Z,8Z,11Z,14Z)-eicosatetraenoate + oxidized [NADPH--hemoprotein reductase] + H2O + H(+) [RHEA:39759]
  (5Z,8Z,11Z,14Z,17Z)-eicosapentaenoate + reduced [NADPH--hemoprotein reductase] + O2 => 19-hydroxy-(5Z,8Z,11Z,14Z,17Z)-eicosapentaenoate + oxidized [NADPH--hemoprotein reductase] + H2O + H(+) [RHEA:39787]
  (5Z,8Z,11Z,14Z)-eicosatetraenoate + reduced [NADPH--hemoprotein reductase] + O2 => (8R,9S)-epoxy-(5Z,11Z,14Z)-eicosatrienoate + oxidized [NADPH--hemoprotein reductase] + H2O + H(+) [RHEA:49884]
  (5Z,8Z,11Z,14Z)-eicosatetraenoate + reduced [NADPH--hemoprotein reductase] + O2 => (11R,12S)-epoxy-(5Z,8Z,14Z)-eicosatrienoate + oxidized [NADPH--hemoprotein reductase] + H2O + H(+) [RHEA:49880]
  (5Z,8Z,11Z,14Z)-eicosatetraenoate + reduced [NADPH--hemoprotein reductase] + O2 => (14S,15R)-epoxy-(5Z,8Z,11Z)-eicosatrienoate + oxidized [NADPH--hemoprotein reductase] + H2O + H(+) [RHEA:49856]
  (5Z,8Z,11Z,14Z)-eicosatetraenoate + reduced [NADPH--hemoprotein reductase] + O2 => (14R,15S)-epoxy-(5Z,8Z,11Z)-eicosatrienoate + oxidized [NADPH--hemoprotein reductase] + H2O + H(+) [RHEA:49860]
  (5Z,8Z,11Z,14Z,17Z)-eicosapentaenoate + reduced [NADPH--hemoprotein reductase] + O2 => (17R,18S)-epoxy-(5Z,8Z,11Z,14Z)-eicosatetraenoate + oxidized [NADPH--hemoprotein reductase] + H2O + H(+) [RHEA:39779]
  (4Z,7Z,10Z,13Z,16Z,19Z)-docosahexaenoate + reduced [NADPH--hemoprotein reductase] + O2 => (19S,20R)-epoxy-(4Z,7Z,10Z,13Z,16Z)-docosapentaenoate + oxidized [NADPH--hemoprotein reductase] + H2O + H(+) [RHEA:52124]
  (4Z,7Z,10Z,13Z,16Z,19Z)-docosahexaenoate + reduced [NADPH--hemoprotein reductase] + O2 => (19R,20S)-epoxy-(4Z,7Z,10Z,13Z,16Z)-docosapentaenoate + oxidized [NADPH--hemoprotein reductase] + H2O + H(+) [RHEA:52120]
  all-trans-retinol + reduced [NADPH--hemoprotein reductase] + O2 => all-trans-retinal + oxidized [NADPH--hemoprotein reductase] + 2 H2O + H(+) [RHEA:42092]
  all-trans-retinal + reduced [NADPH--hemoprotein reductase] + O2 => all-trans-retinoate + oxidized [NADPH--hemoprotein reductase] + H2O + 2 H(+) [RHEA:42088]
  (13S)-hydroperoxy-(9Z,11E)-octadecadienoate => 13-oxo-(9Z,11E)-octadecadienoate + H2O [RHEA:48716]
  (12S)-hydroperoxy-(5Z,8Z,10E,14Z)-eicosatetraenoate => 12-oxo-(5Z,8Z,10E,14Z)-eicosatetraenoate + H2O [RHEA:37947]
  (15S)-hydroperoxy-(5Z,8Z,11Z,13E)-eicosatetraenoate => 15-oxo-(5Z,8Z,11Z,13E)-eicosatetraenoate + H2O [RHEA:48636]
  (5S)-hydroperoxy-(6E,8Z,11Z,14Z)-eicosatetraenoate => 5-oxo-(6E,8Z,11Z,14Z)-eicosatetraenoate + H2O [RHEA:48632]
  Cofactors: heme
  Location: Endoplasmic reticulum membrane; Peripheral membrane protein. Mitochondrion inner membrane; Peripheral membrane protein. Microsome membrane; Peripheral membrane protein. Cytoplasm
  Evidence for the pathway: by similarity

Pathway: Steroid hormone biosynthesis in Macaca fascicularis (Crab-eating macaque) (Cynomolgus monkey).
